Curated chemical-gene interactions, Comparative Toxicogenomics Database
Organism: Oryctolagus cuniculus

Interactions in context:
- the compound inhibits the reaction [Zinc binds to MT2 protein] (PMID 16930132)

Compound: Glyceraldehyde (MeSH D005985)
